Curated lipid reactions of one Homo sapiens enzyme (SwissLipids):

1. 1 UDP-alpha-D-glucuronate + 1 16alpha-hydroxyestrone => 1 H+ + 1 UDP + 1 16alpha-hydroxyestrone 16-O-(beta-D-glucuronate) (RHEA:52453)
2. 1 UDP-alpha-D-glucuronate + 1 17beta-estradiol => 1 UDP + 1 17beta-estradiol 17-O-(beta-D-glucuronate) + 1 H+ (RHEA:52465)
3. 1 estriol + 1 UDP-alpha-D-glucuronate => 1 UDP + 1 H+ + 1 16alpha,17beta-estriol 16-O-(beta-D-glucuronate) (RHEA:52473)
4. 1 UDP-alpha-D-glucuronate + 1 epitestosterone => 1 UDP + 1 H+ + 1 epitestosterone 17-O-(beta-D-glucuronate) (RHEA:52569)
5. 1 UDP-alpha-D-glucuronate + 1 17alpha-estradiol => 1 UDP + 1 17alpha-estradiol 17-O-(beta-D-glucuronate) + 1 H+ (RHEA:52873)
6. 1 16beta-hydroxy-17beta-estradiol + 1 UDP-alpha-D-glucuronate => 1 16beta,17beta-estriol 16-O-(beta-D-glucuronate) + 1 UDP + 1 H+ (RHEA:52881)
7. 1 UDP-alpha-D-glucuronate + 1 16alpha,17alpha-estriol => 1 UDP + 1 H+ + 1 16alpha,17alpha-estriol 17-O-(beta-D-glucuronate) (RHEA:52917)
8. 1 hyodeoxycholate + 1 UDP-alpha-D-glucuronate => 1 H+ + 1 hyodeoxycholate 6-O-(beta-D-glucuronate) + 1 UDP (RHEA:52965)
9. 1 hyocholate + 1 UDP-alpha-D-glucuronate => 1 UDP + 1 hyocholate 6-O-(beta-D-glucuronate) + 1 H+ (RHEA:52969)
10. 1 UDP-alpha-D-glucuronate + 1 2-hydroxy-17beta-estradiol => 1 H+ + 1 2-hydroxy-17beta-estradiol 3-O-(beta-D-glucuronate) + 1 UDP (RHEA:53005)
11. 1 4-hydroxy-17beta-estradiol + 1 UDP-alpha-D-glucuronate => 1 17beta-estradiol 4-O-(beta-D-glucuronate) + 1 UDP + 1 H+ (RHEA:53041)
12. 1 UDP-alpha-D-glucuronate + 1 4-hydroxyestrone => 1 estrone 4-O-(beta-D-glucuronate) + 1 UDP + 1 H+ (RHEA:53061)
13. 1 all-trans-retinoate + 1 UDP-alpha-D-glucuronate => 1 all-trans-retinoate 1-O-(beta-D-glucuronate) + 1 UDP (RHEA:55769)

The entry described above is UGT2B7 (UDP-glucuronosyltransferase 2B7, P16662), Homo sapiens.